The Permeable Temperature-sensitive Microcapsule (PTMC) Family (TC 1.D.130)

Transporter Classification Database family. Class 1: Channels/Pores; subclass 1.D: Non-Ribosomally Synthesized Channels.

The Permeable Temperature-sensitive Microcapsule (PTMC) Family Microcapsules with molecule-selective permeation can serve as microreactors, capsule-type sensors, drug and cell carriers, and artificial cells. To accomplish molecular size- and charge-selective permeation, regular size of pores and surface charges can be formed in a membranes (Kim et al. 2019). "Smart" microcapsules have been designed that provide molecular polarity- and temperature-dependent permeability. With capillary microfluidic devices, water-in-oil-in-water (W/O/W) double-emulsion drops are prepared, which serve as templates to produce microcapsules. The oil shell is composed of two monomers and dodecanol, which turns to a polymeric framework whose continuous voids are filled with dodecanol upon photopolymerization. One of the monomers provides mechanical stability of the framework, whereas the other serves as a compatibilizer between growing polymer and dodecanol, preventing macrophase separation. Above the melting point of dodecanol, molecules that are soluble in the molten dodecanol are selectively allowed to diffuse across the shell, where the rate of transmembrane transport is strongly influenced by a partition coefficient. The rate is drastically lowered for temperatures below the melting point. This molecular polarity- and temperature-dependent permeability renders the microcapsules potentially useful as drug carriers for triggered release and contamination-free microreactors and microsensors (Kim et al. 2019).